Pathway figure: Major mechanisms of platelet aggregation
Paper: A review of natural compounds to regulate platelet aggregation: molecular mechanism and research advance. Yi Hou, et al. Front Pharmacol. 2025;16(NA). PMC12245885, F2
Automatic matches of the figure's words to Homo sapiens gene names (unchecked): MT-CO1, VWF, HT

Caption: The major mechanisms of platelet aggregation. These signaling pathways are mainly involved in the arachidonic acid (ARA) metabolic pathway, the surface receptor activation pathway, the cAMP/cGMP second messenger pathway, and agonist release from intracellular granules
